Organism: Pyricularia oryzae (strain 70-15 / ATCC MYA-4617 / FGSC 8958) (Rice blast fungus) (Magnaporthe oryzae)

Sub-pathway: (S)-malate from isocitrate
Step 1 of 2: Isocitrate lyase, gene ICL1, UniProt P0CT06, EC 4.1.3.1, 4.1.3.30
  D-threo-isocitrate = glyoxylate + succinate [RHEA:13245]
  (2S,3R)-3-hydroxybutane-1,2,3-tricarboxylate = pyruvate + succinate [RHEA:16809]
  Cofactors: Mg(2+)
  Location: Glyoxysome
  Function: Catalyzes the formation of succinate and glyoxylate from isocitrate, a key step of the glyoxylate cycle, which operates as an anaplerotic route for replenishing the tricarboxylic acid cycle. Required for growth on ethanol or acetate, but dispensable when fermentable carbon sources are available. Also acts on 2-methylisocitrate (By similarity). Plays an important role in plant pathogenicity.

Pathway: glyoxylate cycle (carbohydrate metabolism) in Pyricularia oryzae (strain 70-15 / ATCC MYA-4617 / FGSC 8958) (Rice blast fungus) (Magnaporthe oryzae).
